Organism: Bacillus cereus (strain B4264)

Sub-pathway: malonyl-CoA from acetyl-CoA
Step 1 of 1: Acetyl-coenzyme A carboxylase carboxyl transferase subunit alpha, gene accA (BCB4264_A4710), UniProt B7HFB4, EC 2.1.3.15
  N(6)-carboxybiotinyl-L-lysyl-[protein] + acetyl-CoA = N(6)-biotinyl-L-lysyl-[protein] + malonyl-CoA [RHEA:54728]
  Location: Cytoplasm
  Evidence for the pathway: by sequence model
Step 1 of 1: Acetyl-coenzyme A carboxylase carboxyl transferase subunit beta, gene accD (BCB4264_A4711), UniProt B7HFB5, EC 2.1.3.15
  N(6)-carboxybiotinyl-L-lysyl-[protein] + acetyl-CoA = N(6)-biotinyl-L-lysyl-[protein] + malonyl-CoA [RHEA:54728]
  Cofactors: Zn(2+)
  Location: Cytoplasm
  Evidence for the pathway: by sequence model

Pathway: malonyl-CoA biosynthesis (lipid metabolism) in Bacillus cereus (strain B4264).
